Extracellular annexin-A1 promotes myeloid/granulocytic differentiation of hematopoietic stem/progenitor cells via the Ca2+/MAPK signalling transduction pathway
Extracellular annexin-A1 promotes myeloid/granulocytic differentiation of hematopoietic stem/progenitor cells via the Ca2+/MAPK signalling transduction pathway. Christiano M. V. Barbosa, et al. Cell Death Discov. 2019;5:135. PMC6755131, Fig. 7

Annexin A1 binds to membrane FRP2, a G-protein coupled receptor, and activates G protein. Activated β subunit down streams phospholipase Cγ2 (PLCγ2), phosphatidylinositol 3,4-bisphosphate (PIP2), inositol triphosphate (IP3), and diacylglycerol (DAG). IP3 mobilizes intracellular pool of calcium, which activates calmodulin/calcineurin (CaM/Calcineurin). DAG also activates protein kinase C (PKC). PKC and CaM/Calcineurin activates nuclear factor activated of T cells 2 (NFAT2) to induce differentiation. α subunit downstream RAS, MEK1/2, ERK1/2. ERK1/2 activates ELK-1 and cell differentiation

Automatic matches of the figure's words to Homo sapiens gene names (unchecked): FPR2, PLCG2, ELK1
